Organism: Arabidopsis thaliana

Receptors in cell-cell communication lists:
- CST (Probable serine/threonine-protein kinase CST): listed by PlantPhoneDB; from STRING
- HAE: listed by PlantPhoneDB; from STRING; from literature
- HSL2 (LRR receptor-like serine/threonine-protein kinase HSL2): listed by PlantPhoneDB; from STRING; from literature
- SERK1 (Somatic embryogenesis receptor kinase 1): listed by PlantPhoneDB; from STRING
- SOBIR1 (Leucine-rich repeat receptor-like serine/threonine/tyrosine-protein kinase SOBIR1): listed by PlantPhoneDB; from STRING

Ligand: IDA
Protein name: Protein IDA